A compound

Properties
  Formula: C15H14O6
  Exact mass: 290.0790
  Mol weight: 290.27

Reactions
  this compound + NADP+ <=> Eriodictyol + NADPH + H+ (R04901, EC 1.1.1.234)

Pathways
  Flavonoid biosynthesis (map00941)

Classification
  Lipids > PK  Polyketides > PK12 Flavonoids > PK1202 Flavans, Flavanols and Leucoanthocyanidins
  Phytochemical compounds > Flavonoids > Flavonoids > Flavan 4-ols

The compound described above: Luteoforol
KEGG compound C05907
Also called: 3-Deoxyleucocyanidin

Cross-references
  CAS: 24897-98-1
  PubChem: 8195
  ChEBI: 27686
  KNApSAcK: C00008977
  J-GLOBAL: J972.193B
